MNXR100539: H8 transamidase, endoplasmic reticulum

Reaction: Glycophosphatidylinositol (GPI)-anchored protein + Glycophosphatidylinositol (GPI) signal sequence (C-terminal peptide) = Glycophosphatidylinositol (GPI) anchor precursor (3-(phosphoethanolaminyl-mannosyl)-glucosaminyl-acylphosphatidylinositol) (H8) + Glycophosphatidylinositol (GPI)-anchored protein precursor
Not balanced or not checked.

The same reaction in each source database:
- BiGG H8TAer (H8 transamidase, endoplasmic reticulum): Glycophosphatidylinositol (GPI)-anchored protein + Glycophosphatidylinositol (GPI) signal sequence (C-terminal peptide) = Glycophosphatidylinositol (GPI) anchor precursor (3-(phosphoethanolaminyl-mannosyl)-glucosaminyl-acylphosphatidylinositol) (H8) + Glycophosphatidylinositol (GPI)-anchored protein precursor
